Impact of particulate matter (PM) on airway remodelling
Impact of particulate air pollution on airway injury and epithelial plasticity; underlying mechanisms. Özgecan Kayalar, et al. Front Immunol. 2024;15(NA). PMC10957538, F3

Impact of particulate matter (PM) on airway remodelling. Exposure to PM leads to airspace enlargement and thickening of the airway walls via upregulation of matrix metalloproteinase (MMP) 9,12 and transforming growth factor (TGF)-β1 followed by elastin dysfunction, and activation of the Wnt5a/β-catenin pathway, respectively. On the other hand, the increase and recruitment of immune cells like neutrophils and eosinophils through activation of CCL5, CXCL1, and CXCL6 can occur in the presence of air pollutants, followed by the expression of neutrophil elastase and various MMPs (2, 8, 9 and 12), and inflammatory mediators including interleukin (IL)-6, IL-8, tumour necrosis factor (TNF)-α and TGF-β1. PM exposure also triggers extracellular matrix (ECM) components deposition (collagen I, III and fibronectin) and fibrosis by activation of the TGF-β signalling pathway, and the impairment of oxidant/antioxidant balance

Automatic matches of the figure's words to Homo sapiens gene names (unchecked): IL5, CXCL8, CXCL1, CD4, WNT5A
